Pathway figure: Tankyrase-mediated Wnt/Beta-catenin signalling
Paper: PARPs in genome stability and signal transduction: implications for cancer therapy. Luca Palazzo, et al. Biochem Soc Trans. 2018 Dec 17;46(6):1681-1695. PMC6299239, F2
Automatic matches of the figure's words to Homo sapiens gene names (unchecked): APC, RNF146, CTNNB1

Caption: The canonical Wnt signalling pathway with its major components in the inactive (left) and active (right) state.
